Thermocryptoxanthin (cpd14706) in ModelSEED biochemistry

formula C54H80O7, charge 0, mass 840.0

KEGG C15982

Formed in:
- beta-Cryptoxanthin <=> Thermocryptoxanthin (rxn07409)
Consumed in:
- Thermocryptoxanthin <=> Thermozeaxanthin (rxn07410)